Hematopoietic Neoplasms
Organism: Homo sapiens
Source: DisGeNet, disease

Members (4):
ABCB1, ETV6, HSPA5, PON1